Phenylalanine metabolism in Synechocystis sp. PCC 6803
Subsystem of iSynCJ816, a genome-scale metabolic model of Synechocystis sp. PCC 6803. It holds 1 reaction and 1 gene.
The model file names no subsystems; reactions are grouped by the subsystem or pathway that their identifiers have in BiGG, VMH, KEGG or MetaCyc, so a group may be only a fragment of its pathway.

1. Phenylpyruvate:oxygen oxidoreductase (hydroxylating,decarboxylating) (PPOR), EC 1.13.11.27
   O2 + Phenylpyruvate => 2-Hydroxyphenylacetate + CO2  (cytosol)
   Genes: hppD [SGL_RS15355]